Target: DDX59
Organism: Homo sapiens
Identifier: Q5T1V6
Protein name: Probable ATP-dependent RNA helicase DDX59

Regulation collected from pathway and interaction resources:
1. AR (Androgen receptor) regulates transcription of DDX59 [HTRIdb; PMID 20610535]
2. E2F4 (Transcription factor E2F4) regulates transcription of DDX59 [HTRIdb, JASPAR, PAZAR, DoRothEA confidence C; PMID 17531812]
3. FOXP3 (Forkhead box protein P3) regulates transcription of DDX59 [HTRIdb; PMID 20554955]

Intercellular roles and location: intracellular